Reaction: 1-20:5(5Z,8Z,11Z,14Z,17Z)-2-lysophosphatidylcholine (MNXM1091654) + (9Z,12Z)-hexadecadienyl-CoA (MNXM1093127) = Phosphatidylcholine (20:5(5Z,8Z,11Z,14Z,17Z)/16:2(9Z,12Z)) (MNXM1093796) + CoA (MNXM727276)
Not balanced or not checked.
Compounds:
- 1-20:5(5Z,8Z,11Z,14Z,17Z)-2-lysophosphatidylcholine (MNXM1091654; biggM:1agpc205)
- (9Z,12Z)-hexadecadienyl-CoA (MNXM1093127; biggM:hd912coa)
- Phosphatidylcholine (20:5(5Z,8Z,11Z,14Z,17Z)/16:2(9Z,12Z)) (MNXM1093796; biggM:pc205n3162n4)
- CoA (MNXM727276; chebi:57287), C21H32N7O16P3S, charge -4, SMILES CC(C)(COP(=O)([O-])OP(=O)([O-])OC[C@H]1O[C@@H](N2C=NC3=C2N=CN=C3N)[C@H](O)[C@@H]1OP(=O)([O-])[O-])[C@@H](O)C(=O)NCCC(=O)NCCS

The same reaction in each source database:
- BiGG: Coenzyme A + Phosphatidylcholine (20:5(5Z,8Z,11Z,14Z,17Z)/16:2(9Z,12Z)) = (9Z,12Z)-hexadecadienyl-CoA + 1-20:5(5Z,8Z,11Z,14Z,17Z)-2-lysophosphatidylcholine

Names: 2-lysophosphatidylcholine O-acyl transferase (20:5(5Z,8Z,11Z,14Z,17Z)/16:2(9Z,12Z))

Source identifiers: BiGG LPCAT_EPA_HDDE_c
MetaNetX MNXR159250
